Reaction: Benzyloxycarbonyl-Gly-Ala-NH2 (MNXM167198) + H2O (WATER) = N-benzyloxycarbonylglycine (MNXM4725) + L-alaninamide (MNXM59268)
Not balanced or not checked.
Compounds:
- Benzyloxycarbonyl-Gly-Ala-NH2 (MNXM167198; sabiorkM:29534)
- H2O (WATER; mnx:WATER), H2O, charge 0, SMILES [H]O[H]
- N-benzyloxycarbonylglycine (MNXM4725; chebi:368997), C10H10NO4, charge -1, SMILES O=C([O-])CNC(=O)OCC1=CC=CC=C1
- L-alaninamide (MNXM59268; chebi:74169), C3H9N2O, charge 1, SMILES C[C@H]([NH3+])C(N)=O

The same reaction in each source database:
- SABIO-RK: H2O + Benzyloxycarbonyl-Gly-Ala-NH2 = L-Alaninamide + Benzyloxycarbonyl-Gly

Names: thermolysin
EC numbers: 3.4.24.27 (thermolysin)
Source identifiers: SABIO-RK 13858
MetaNetX MNXR132400
